Organism: Arabidopsis thaliana
Source: AraCyc PMN 17

Steps:
1. L-phenylalanine + pyruvate <=> 3-phenyl-2-oxopropanoate + L-alanine (EC 2.6.1.58)
   enzyme: L-phenylalanine:pyruvate aminotransferase, encoded by TAA1 (AT1G70560); evidence: PMID 18394996, 18394997. Note: The TAA1 protein is involved in the formation of indole-3-pyruvate, a precursor to indole-3-acetate (IAA), a biologically important auxin that acts as a phytohormone in many plant species [PMID 18394996, 18394997, 15749753]. In vitro assays reveal that this pyridoxal 5'-phosphate (PLP)-dependent aminotransferase can act on a number of different L-amino acids, including L-phenylalaine, L-tyrosine, L-leucine, L-alanine, L-methionine, and L-glutamine using either pyruvate or 2-oxoglutarate as a cosubstrate [PMID 18394996]. However, enzymatic assays, in silico docking experiments, and mutant phenotypic analyses all suggest that L-tryptophan is the in vivo substrate for this enzyme [PMID 18394996, 18394997]. TAA1 has a Km of 0.29 mM and a Vmax of 12.9 μM/min when tested with L-tryptophan and pyruvate [PMID 18394996]. It is unclear whether pyruvate or 2-oxoglutarate is the more biologically relevant cosubstrate for this enzyme. The gene encoding this protein was identified in screens for shade avoidance mutants [PMID 18394996] and mutants with a weak ethylene insensitivity [PMID 18394997] suggesting that the auxin synthesized through a TAA1-mediated pathway is particularly important for the responses to specific environmental and hormonal stimuli. In addition, normal developmental processes, such as embryogenesis, that require proper auxin levels, are disrupted when TAA1 and one or more of its closely related family members (i.e. TAR1 and TAR2) are knocked-out in Arabidopsis plants [PMID 18394997]. This enzyme activity appears to be widely distributed in the plant kingdom, based on the ability of enzymatic extracts from 30 different species distributed among 16 families, to catalyze the formation of IPA in a transaminase reaction. Three species of algae also have this activity.
2. L-phenylalanine + 2-oxoglutarate <=> 3-phenyl-2-oxopropanoate + L-glutamate (EC 2.6.1.1, 2.6.1.57, 2.6.1.27)
   enzyme: L-phenylalanine:2-oxoglutarate aminotransferase, encoded by TAA1 (AT1G70560); evidence: PMID 18394996, 18394997. Note: The TAA1 protein is involved in the formation of indole-3-pyruvate, a precursor to indole-3-acetate (IAA), a biologically important auxin that acts as a phytohormone in many plant species [PMID 18394996, 18394997, 15749753]. In vitro assays reveal that this pyridoxal 5'-phosphate (PLP)-dependent aminotransferase can act on a number of different L-amino acids, including L-phenylalaine, L-tyrosine, L-leucine, L-alanine, L-methionine, and L-glutamine using either pyruvate or 2-oxoglutarate as a cosubstrate [PMID 18394996]. However, enzymatic assays, in silico docking experiments, and mutant phenotypic analyses all suggest that L-tryptophan is the in vivo substrate for this enzyme [PMID 18394996, 18394997]. TAA1 has a Km of 0.29 mM and a Vmax of 12.9 μM/min when tested with L-tryptophan and pyruvate [PMID 18394996]. It is unclear whether pyruvate or 2-oxoglutarate is the more biologically relevant cosubstrate for this enzyme. The gene encoding this protein was identified in screens for shade avoidance mutants [PMID 18394996] and mutants with a weak ethylene insensitivity [PMID 18394997] suggesting that the auxin synthesized through a TAA1-mediated pathway is particularly important for the responses to specific environmental and hormonal stimuli. In addition, normal developmental processes, such as embryogenesis, that require proper auxin levels, are disrupted when TAA1 and one or more of its closely related family members (i.e. TAR1 and TAR2) are knocked-out in Arabidopsis plants [PMID 18394997]. This enzyme activity appears to be widely distributed in the plant kingdom, based on the ability of enzymatic extracts from 30 different species distributed among 16 families, to catalyze the formation of IPA in a transaminase reaction. Three species of algae also have this activity.
   enzyme: aromatic-amino-acid transaminase, encoded by ACS12 (AT5G51690); evidence: PMID 12968022. Note: When recombinantly expressed in E. coli, this enzyme was shown not to have ACS activity [PMID 12968022].
   enzyme: tyrosine transaminase, encoded by AT5G53970
   enzyme: aromatic-amino-acid transaminase, encoded by ACS10 (AT1G62960); evidence: PMID 12968022
3. 3-phenyl-2-oxopropanoate + H+ => phenylacetaldehyde + CO2 (EC 4.1.1.43)
   no enzyme is linked to this step in the database
   follows step 1
4. H+ + phenylacetaldehyde + NADH <=> 2-phenylethanol + NAD+ (EC 1.1.1.1)
   no enzyme is linked to this step in the database

Genes (8): TAA1, ACS12, TAT7, ACS10, AT5G01320, PDC2, PDC3, AT4G33070

The pathway described above is: L-phenylalanine degradation III

Identifier: PWY-5079
Pathway class: L-phenylalanine Degradation
References: PMID 20065117, 11500565, 1478472, 12902239, 15933030, 12499363

Summary:
While Saccharomyces cerevisiae S288c can utilize only a limited range of carbon sources [PMID 1478472] it can obtain its nitrogen from many different sources, including most amino acids. The most common mechanism for retrieving the nitrogen from amino acids is transamination, using 2-oxoglutarate or other 2-oxo acids as amino acceptors. This process leaves the carbon skeleton of the amino acid intact, in the form of a 2-oxo acid. In a few cases the resulting 2-oxo acid can be directly fed into central metabolism (such as the case of L-alanine and its derived 2-keto acid, pyruvate). In most cases, though, the 2-oxo acids resulting from transamination are not intermediates of central metabolism, and are excreted from the cells after some transformation. An important and common pathway for catabolism of amino acids by yeast is the Ehrlich pathway. In this pathway, following transamination of an amino acid into the corresponding 2-oxo acid, the 2-oxo acid is decarboxylated to an aldehyde. Depending on the redox status of the cells [PMID 12902239], the aldehydes can then be either reduced (by alcohol dehydrogenases) to alcohols, which are called collectively "fusel alcohols", or oxidized by aldehyde dehydrogenases to organic acids (“fusel acids”) [PMID 15933030]. Aromatic amino acids, such as L-phenylalanine, can be used as a nitrogen source, but not as a carbon source. Following the transamination of L-phenylalanine to 2-oxo-3-phenylpropanoate, the 2-oxo acid is converted to phenylacetaldehyde and eventually 2-phenylethanol, which is excreted from the cell [PMID 12902239]. The first step is performed by either of two aromatic amino acid transaminases. aromatic amino acid aminotransferase II is the main catabolic enzyme, and accepts 2-oxo-3-phenylpropanoate, pyruvate or 4-hydroxyphenylpyruvate, but not 2-oxoglutarate, as the amino acceptor [PMID 6763508, 9491082]. However, a reaction utilizing 2-oxoglutarate as the amino acceptor has also been demonstrated, and is likely catalyzed by aromatic amino acid aminotransferase I [PMID 6763508, 9491082, 9491083]. Once transaminated, the 2-oxo acid is decarboxylated by either of four decarboxylases, although recent results suggest that the main decarboxylase performing this reaction in vivo is the 2-oxo acid decarboxylase encoded by the gene ARO10, whose expression increased 30-fold when L-phenylalanine replaced ammonia as the culture's nitrogen source [PMID 15933030]. The last step of this pathway can be performed by any of the yeast alcohol dehydrogenases [PMID 12499363].
